Possible Homo sapiens genes, matched automatically to the figure's text: MSC, 100187907, MMP9, CXCR4, EGFR, AREG, RUNX2
Possible Mus musculus genes, matched automatically to the figure's text: Msc, Mmp9, Cxcr4, Egfr, Areg, Runx2, Dkk1

Caption: The influence of MM-EVs on osteolysis and bone formation. Induction of osteolysis appears to be one of the roles of MM-EVs. MM-EVs have been shown to reinforce the advantage of OCs in the imbalance of OCs and OBs. When incorporated by BM-MSCs, a component of MM-EVs, miR-135b, downregulates SMAD5, a protein which, together with BMPs, is responsible for the process of osteogenesis. The downregulation of SMAD5 disturbs the process of osteogenesis. DKK-1, an inhibitor of the Wnt signaling pathway is another component of MM-EVs. When incorporated by the osteoblast precursors, DKK-1 blocks the Wnt pathway and leads to the diminished expression of Runx2, osterix and collagen1A1, resulting in the disturbance of osteogenesis. lncRunx2-AS1 integrated by BM-MSCs targets the gene Runx2 and downregulates it. This results in the downregulation of the osteopontin expression and eventually leads to the inhibition of osteogenesis. Another important component of MM-EVs is AREG, a ligand of EGFR. It activates EGFR in the osteoclast precursors, leading to their differentiation into mature OCs. It also promotes the secretion of osteoclastogenic cytokines, such as IL-8 from BM-MSCs. Another pathway in which MM-EVs promote osteolysis is linked to the balance between RANKL and OPG. miR-21, found in MM-EVs, targets the OPG gene in BM-MSCs and lowers its expression. This leads to the imbalance of RANKL/OPG and leads to osteoclastogenesis. MM-EVs have also been shown to contribute to the migration of OC precursors by producing CXCR4. What is more, MM-EVs promote the bone resorption by augmenting the expression of important osteoclastogenic enzymes (TRAP, CTSK, MMP9). AREG—amphiregulin, BMPs—bone morphogenic proteins, CTSK—Cathepsin K, CXCR4—CXC chemokine receptor type 4, DKK-1—Dickkopf-related protein 1, EGFR—epithelial growth factor receptor, IL—interleukin, lncRunx2-AS1—long-non-coding RNAs Runx2-AS1, miR-135b—micro-RNA 135b, MSCs—mesenchymal stromal cells, MM-EVs—multiple myeloma-derived extracellular vesicles, MMP9—metalloproteinase 9, OBs—osteoblasts, OCs—osteoclasts, OPG—osteoprotegerin, RANKL—receptor activator for nuclear factor κ B ligand, Runx2—Runt-related transcription factor 2, SMAD5—SMAD family member 5, TRAP—thrombospondin-related anonymous protein.
Paper: Extracellular Vesicles in Multiple Myeloma—Cracking the Code to a Better Understanding of the Disease. Justyna Iskrzak, et al. Cancers (Basel). 2022 Nov;14(22):5575. PMC9688731, F3
Pathway figure: Extracellular Vesicles in Multiple Myeloma—Cracking the Code to a Better Understanding of the Disease
